EC 2.3.1.60, gentamicin 3'-N-acetyltransferase (SABIO-RK enzyme)
Other names: acetyl-CoA:gentamicin-C N3'-acetyltransferase; gentamycin acetyltransferase I; aminoglycoside acetyltransferase AAC(3)-1; gentamycin 3'-N-acetyltransferase; acetyl-CoA:gentamycin-C N3'-acetyltransferase
Class: Transferases > Acyltransferases > Acyltransferases

Reactions measured:
- Acetyl-CoA + Gentamicin C <-> Coenzyme A + N3'-Acetylgentamicin C
- Acetyl-CoA + Gentamicin C1a <-> Coenzyme A + N3'-Acetylgentamicin C1a
- Acetyl-CoA + Sisomine <-> Coenzyme A + N3'-Acetylsisomine
- Acetyl-CoA + Gentamine C1a <-> Coenzyme A + N3'-Acetylgentamine C1a
- Acetyl-CoA + Nebramine <-> Coenzyme A + N3'-Acetylnebramine
- Acetyl-CoA + Neamine <-> Coenzyme A + N3'-Acetylneamine
- Acetyl-CoA + N-Ethylsisomicin <-> Coenzyme A + N3'-Acetylethylsisomicin
- Acetyl-CoA + Sisomicin <-> Coenzyme A + N3'-Acetylsisomicin
- Acetyl-CoA + Kanamycin B <-> Coenzyme A + N3'-Acetylkanamycin-B
- Acetyl-CoA + Gentamicin XK62-2 <-> Coenzyme A + N3'-Acetylgentamicin XK62-2
- Acetyl-CoA + Gentamicin A <-> Coenzyme A + N3'-Acetylgentamicin A
- Acetyl-CoA + Gentamicin B1 <-> Coenzyme A + N3'-Acetylgentamicin B1
- Acetyl-CoA + Gentamicin B <-> Coenzyme A + N3'-Acetylgentamicin B
- Acetyl-CoA + Gentamicin C2 <-> Coenzyme A + N3'-Acetylgentamicin C2
- Acetyl-CoA + Gentamicin C1 <-> Coenzyme A + N3'-Acetylgentamicin C1
- Acetyl-CoA + Tobramycin <-> Coenzyme A + N2'-Acetyltobramycin
- Acetyl-CoA + Tobramycin <-> Coenzyme A + N3'-Acetyltobramycin
- Acetyl-CoA + Fortimicin A <-> Coenzyme A + N2'-Acetylfortimicin A